# Droloxifene (USAN/INN)
KEGG drug D03911

Properties:
* Formula: C26H29NO2
* Exact mass: 387.2198
* Mol weight: 387.51

Efficacy:
* Antineoplastic, Estrogen receptor agonist/antagonist

Targets:
* NR3A (ESR)

Pathways of the targets:
* Estrogen signaling pathway (hsa04915)

Class:
* Antineoplastic
* DG01585  Estrogen receptor antagonist
* DG01620  Tamoxifene-type antineoplastic
* Hormonal agent
* DG01619  Estrogen receptor antagonist/modulator

Classification:
* Drug groups > Antineoplastic > DG01585  Estrogen receptor antagonist > DG01620  Tamoxifene-type antineoplastic > DG01265  Droloxifene
* Drug groups > Hormonal agent > DG01619  Estrogen receptor antagonist/modulator > DG01265  Droloxifene
* Target-based classification of drugs > Nuclear receptors > Estrogen like receptors > Estrogen receptor > NR3A (ESR)

Comment:
* Selective estrogen receptor modifier (SERM)
* Same as: C14296
* Chemical structure group: DG01265

Cross-references:
* CAS: 82413-20-5
* PubChem: 47205902
* LigandBox: D03911
* NIKKAJI: J33.138D
